conserved hypothetical protein (PA5329)

Organism: Pseudomonas aeruginosa PAO1
Location: Cytoplasmic
Specific function: hydrolase activity